Pathway figure: Metabolic requirements of Th17 cells and of B cells: Regulation and defects in health and in inflammatory diseases
Paper: Metabolic requirements of Th17 cells and of B cells: Regulation and defects in health and in inflammatory diseases. Jonas Bystrom, et al. Front Immunol. 2022;13:990794. PMC9614365, F1
Possible Homo sapiens genes, matched automatically to the figure's text: FOXP3, GLS, IFNG, LEF1

Caption: Physiological and experimentally induced metabolic states of Th17 cells. (A) After T cell receptor (TCR) engagement, Glucose transporter 1(GLUT1) is upregulated in support of glycolysis (denoted as a G within a square). TCR engagement also augments mechanistic target of rapamycin (mTORC1) activity via Akt/PI3K, leading to cell differentiation. Products generated by glycolysis are utilized in the pentose-phosphate pathway (PPP) and in lipid biogenesis; the latter was regulated by Acetyl-CoA carboxylase 1 (ACC1) but not by mitochondrial anaplerosis, as the cells have limited expression of Pyruvate dehydrogenase (PDH1). Anaplerosis is driven by amino acids, such as glutamine that is imported through the amino acid transporter SLC1A5 and metabolized by glutaminase 1 (GLS1). The metabolite 2-Hydroxyglutarate (2-HG), generated by Glutamic-oxaloacetic transaminase 1 (GOT1), suppresses the activity of the FOXP3 promoter. Other amino acid metabolites favor an epigenetic configuration that promotes the Th17-cell transcriptional program. (B) Deprivation of amino acids glutamine, serine, or methionine or ablation of GLS1 or of an enzyme involved in the one-carbon pathway Bifunctional methylenetetrahydrofolate dehydrogenase/cyclohydrolase (MTHFD2) or inhibition of the poly-amine pathway prevents Th17 cell proliferation. Increased ROS production, perhaps due to the lack of glutathione and substrate (succinate) for mitochondrial electron transport, alters epigenetic configuration to favor FOXP3 expression and Treg-mediated suppressive activities. (C) Pathogenic Th17 cells, signified by active mTORC1, lack of OXPHOS, production of IFNγ, and high ΔΨm, rely on the polyamine pathway and putrescin. (D) Ablation of mTORC1 and reduced ΔΨm result in Th17 cells expressing stemness markers T-cell factor 1 (TCF1) and Lymphoid enhancer-binding factor 1 (LEF1).
